Complex: High-throughput cluster 352
Organism: Saccharomyces cerevisiae S288C
Source: YHTP2008, clusters from affinity purification and mass spectrometry

Subunits:
1. LYS20
2. LYS21